Ortholog: heat-inducible transcriptional repressor
KEGG ortholog K03705
Symbol: hrcA

[Functional classification]
KEGG Orthology (KO) > Brite Hierarchies > Protein families: genetic information processing > Transcription factors
Transcription factors > Prokaryotic type > Other transcription factors > Others

[Genes in model organisms]
Bacillus subtilis subsp. subtilis 168: hrcA
Mycobacterium tuberculosis H37Rv: hrcA
Synechocystis sp. PCC 6803: hrcA

[Cross-references]
COG: COG1420

[References]
Schulz A and Schumann W. hrcA, the first gene of the Bacillus subtilis dnaK operon encodes a negative regulator of class I heat shock genes. J Bacteriol 178:1088-93 (1996) PMID:8576042
